Regulated entity: MALT1
Type: protein
Organism: Homo sapiens
Identifier: Q9UDY8
Protein name: Mucosa-associated lymphoid tissue lymphoma translocation protein 1

Curated causal relations that act on it:
1. CARD11 (Caspase recruitment domain-containing protein 11) up-regulates MALT1 by binding.
  Evidence (PMID 20685844; Homo sapiens, lymphoma cell): The carboxy-terminal part of the bcl10 card and a short stretch of 13 amino acids following the card are required for constitutive binding to malt1.
2. HECTD3 (E3 ubiquitin-protein ligase HECTD3) stabilizes MALT1 by polyubiquitination.
  Evidence (PMID 23358872; Homo sapiens, HEK-293 cell): HECTD3 promotes MALT1 ubiquitination with nondegradative polyubiquitin chains by direct interacting with the MALT1 through its N-terminal destruction of cyclin domain. HECTD3 does not target MALT1 for degradation but stabilize it.
3. TRAF6 (TNF receptor-associated factor 6) up-regulates MALT1 by ubiquitination.
  Evidence (PMID 17948050; Homo sapiens, T-lymphocyte): Traf6 associates with malt1 in response to t-cell activation and can function as an e3 ligase for malt1 in vitro and in vivo, mediating lysine 63-linked ubiquitination of malt1. Multiple lysine residues in the c-terminus of malt1 serve as acceptor sites for the assembly of polyubiquitin chains. (articolo-abstract)